Candidate Mus musculus genes, from OCR of the figure and alias matching: Msu, Om, Omp, Lbp

Caption: Microorganism-associated molecular patterns (MAMPs) can be recognized as non-self by the host and include compounds such as lipopolysaccharide (LPS), peptidoglycan (PGN), bacterial flagellin and bacterial outer-membrane proteins (Omps). MAMPs can initiate signalling cascades by first interacting with pattern recognition receptors (PRRs) such as Toll-like receptors (TLRs) and other Toll–interleukin 1 receptor (TIR) domain-containing proteins, peptidoglycan recognition proteins (PGRPs), Gram-negative bacteria-binding proteins (GNBPs) and LPS-binding proteins (LBPs). Hydra spp. also possess Hydra leucine-rich-repeat proteins (HyLRRs), which function with Hydra TIR domain-containing proteins (HyTRRs) to recognize MAMPs (although the specific family members that function as receptors in this pathway have not yet been determined). Other signals that can trigger immune responses are damage-associated molecular patterns (DAMPs), which might result from physical tissue damage and the release of compounds such as monosodium urate (MSU). In Hydra spp., DAMPs can interact with HyLRR-2, which functions with a HyTRR to initiate immune signalling. Both MAMP- and DAMP-mediated signalling can initiate signalling cascades, usually through the nuclear factor-κB (NF-κB) or similar pathway, that lead to the activation of immune responses such as haemocyte trafficking and phagocytosis; induction of the complement pathway; and production of antimicrobial peptides (AMPs), reactive oxygen species (ROS) and reactive nitrogen species (RNS). OM, outer membrane.
Paper: Knowing your friends: invertebrate innate immunity fosters beneficial bacterial symbioses. Spencer V. Nyholm, et al. Nat Rev Microbiol. ;10(12):10.1038/nrmicro2894. PMC3870473, Figure 2
Pathway figure: Knowing your friends: invertebrate innate immunity fosters beneficial bacterial symbioses
